Curated chemical-gene interactions, Comparative Toxicogenomics Database
Organism: Cricetulus griseus

The compound results in decreased cleavage of protein:
- SREBF1 (PMID 27324795)
- SREBF2 (PMID 21561152)

The compound results in decreased expression of mRNA:
- HMGCS1 (PMID 27324795)

The compound affects the localization of protein:
- SCAP (PMID 27324795)

The compound binds to protein:
- SCAP (PMID 19716478)

The compound results in decreased glycosylation of protein:
- SCAP (PMID 19716478)

Effects on cell and tissue processes:
- the compound results in decreased cellular metabolic process, in CHO Cells (PMID 27324795)
- the compound results in decreased endoplasmic reticulum to Golgi vesicle-mediated transport, in CHO Cells (PMID 27324795)

Compound: fatostatin (MeSH C545733)
